Ly6e (MGI:MGI:106651)
Organism: Mus musculus
Type: Gene Ontology causal activity model

Annotated activities:
- Ly6e has acetylcholine receptor binding [direct assay: PMID 26276394]
- Ly6e has acetylcholine receptor inhibitor activity [direct assay: PMID 26276394]
- Ly6e acts causally upstream of or within epinephrine secretion (occurs in adrenal gland) [mutant phenotype: PMID 11784869]
- Ly6e acts causally upstream of or within adrenal gland development (results in development of adrenal gland) [mutant phenotype: PMID 11784869]
- Ly6e acts causally upstream of or within organ growth (occurs in heart) [mutant phenotype: PMID 11784869]
- Ly6e acts causally upstream of or within norepinephrine metabolic process (occurs in adrenal gland) [mutant phenotype: PMID 11784869]
- Ly6e acts causally upstream of or within in utero embryonic development [mutant phenotype: PMID 11784869]
- Ly6e acts causally upstream of or within ventricular cardiac muscle tissue morphogenesis [mutant phenotype: PMID 11784869]
- Ly6e acts causally upstream of or within acetylcholine receptor signaling pathway [direct assay: PMID 26276394]